chaperone-like protein
KEGG ortholog K27044
Symbol: pacL1

Genes in model organisms:
* Mycobacterium tuberculosis H37Rv: Rv3269
